Caption: Schematic summary of the molecular pathway and related targeted therapies
Paper: Current Landscape and Evolving Role of Targeted Agents in Urothelial Carcinoma. Enrico Sammarco, et al. Cancers (Basel). 2026 Feb;18(3). PMC12896739, F1
Pathway figure: Current Landscape and Evolving Role of Targeted Agents in Urothelial Carcinoma
